LDHC (Homo sapiens): relations recorded in Comparative Toxicogenomics Database
Pathway Commons computed the links between genes from records about chemicals. Many just mean that two genes share a chemical or a treatment in the cited papers.

LDHC is affected by 4,4'-sulfonyldiphenol [PMID 30616060]; CGP 52608 [PMID 28238834]; all-trans-retinoic acid [PMID 23724009]; benzo[a]pyrene [PMID 27901495, 32234424]; dimethyl sulfoxide [PMID 24834073]; formaldehyde [PMID 23649840]; microcystin RR [PMID 19111056]; ochratoxin A [PMID 29098329]; sodium arsenite [PMID 27287256].
LDHC is in a complex with RORA.